A lipid-related gene of Arabidopsis thaliana (LIPID MAPS Proteome Database).

Catalytic Activity: Tetradecanoyl-CoA + glycylpeptide = CoA + N- tetradecanoylglycylpeptide.
Function: Adds a myristoyl group to the N-terminal glycine residue of certain cellular proteins.
Similarity: Belongs to the NMT family.
GO function: glycylpeptide N-tetradecanoyltransferase activity (IEA)
GO process: N-terminal protein myristoylation (IEA)
Domains: Acyl-CoA N-acyltransferase; Myristoyl-CoA:protein N-myristoyltransferase; Myristoyl-CoA:protein N-myristoyltransferase, N-terminal

The entry described above is AT2G44175, N-myristoyltransferase-related protein (Arabidopsis thaliana).